Candidate Homo sapiens genes, from OCR of the figure and alias matching: TGFB1, TGFB2, TGFB3, SMAD2, SMAD3, SMAD4

Caption: Mechanism of GA Inhibiting SUMOylation of SMAD4 and Inhibiting Proliferation and EMT of OSCCTGF-β1 is probably a novel enhancer or inducer of SMAD4 SUMOylation and forms a passive feedback loop in the TGF-β1/SMAD signaling pathway and subsequently accelerates the proliferation and migration of OSCC cells in vivo and in vitro. However, GA treatment significantly attenuated TGF-β1-induced SMAD4 SUMOylation. Meanwhile, GA released SMAD4, which associates with SMAD2/3 to form a heterooligomeric complex that is then translocated to the nucleus where it activates the transcription of various target genes to reduce proliferation and migration of OSCC cells.
Paper: Ginkgolic Acid, a SUMO-1 Inhibitor, Inhibits the Progression of Oral Squamous Cell Carcinoma by Alleviating SUMOylation of SMAD4. Ke Liu, et al. Mol Ther Oncolytics. 2020 Mar 27;16:86-99. PMC6965518, F7
Pathway figure: Ginkgolic Acid, a SUMO-1 Inhibitor, Inhibits the Progression of Oral Squamous Cell Carcinoma by Alleviating SUMOylation of SMAD4
